Pathway figure: Rodent Genetic Models of Ah Receptor Signaling
Paper: Rodent Genetic Models of Ah Receptor Signaling. R. H. Wilson, et al. Drug Metab Rev. ;53(3):350-374. PMC9059429, F1
Text mining of the figure suggests these Homo sapiens genes: AHR, ARNT, AHRR, CYP1B1
Text mining of the figure suggests these Mus musculus genes: Ahr, Arnt, Ahrr, Cyp1b1

Caption: AHR signaling pathway. The AHR resides in the cytoplasm as part of a complex bound to two molecules of HSP90, one molecule of P23, and ARA9. Exogenous ligand readily diffuses into the cytoplasm of the cell, where it can bind to the cytosolic AHR complex. The ligand-AHR complex then translocates to the nucleus where the chaperones dissociate. In the nucleus, AHR binds to its obligate partner ARNT to form a heterodimer. The AHR-ARNT dimer recognizes and binds to AHREs located upstream of target genes in the DNA. Binding of AHR-ARNT to AHREs induces transcription of target genes including Cyp1a1, Cyp1a2, Cyp1b1, and Ahrr. The cytochromes P450 (CYP1A1, CYP1A2, and CYP1B1) negatively regulate the pathway by metabolizing the ligands that initiate AHR signaling. The AHRR represses the pathway through interactions with ARNT and binding of the AHRR-ARNT dimer to genomic AHREs.
